# AdoMet-dependent heme synthase
KEGG ortholog K22227
Symbol: ahbD
EC: 1.3.98.6

Reactions catalysed:
  Fe-coproporphyrin III + 2 S-Adenosyl-L-methionine <=> Heme + 2 CO2 + 2 5'-Deoxyadenosine + 2 L-Methionine (R12002)

Pathways:
  Porphyrin metabolism (map00860)
  Metabolic pathways (map01100)
  Biosynthesis of secondary metabolites (map01110)
  Biosynthesis of cofactors (map01240)

Modules:
  Heme biosynthesis, archaea, siroheme => heme (M00847)

Functional classification:
  Enzymes > 1. Oxidoreductases > 1.3  Acting on the CH-CH group of donors > 1.3.98  With other, known, physiological acceptors > 1.3.98.6  AdoMet-dependent heme synthase

Cross-references:
  COG: COG0535

References:
  Kuhner M et al. The alternative route to heme in the methanogenic archaeon Methanosarcina barkeri. Archaea 2014:327637 (2014) doi:10.1155/2014/327637
